Th17 cell migration and inflammation induction leads to Psoriatic skin disease
Key event relationship 2019, AOP-Wiki
Upstream event: Th17 cell migration and inflammation induction
Downstream event: Psoriatic skin disease

Part of:
- Stimulation of TLR7/8 in dendric cells leading to Psoriatic skin disease (AOP 313)

Description:
Th17 cells produce the cytokines IL-17 and IL-22. IL-17 is inflammatory, promotes the migration of neutrophils to psoriatic lesions, contributes to the formation of Munro's micro-abscess, and through DCL and memory T cells, including Th17 cells and CCR6, via CCL20 Incorporate into the affected area. IL-22 causes abnormal keratinocyte proliferation by down-regulating genes that control terminal differentiation, leading to altered differentiation and keratinization. Both IL-17 and IL-22 induce keratinocyte expression of the antibacterial S100A7 (psoriacin).（Nograles et al. 2008）
STAT3 is important for Th17 differentiation. Cytokine signaling SOCS3-deficient mice show increased IL-17 expression by increasing STAT3 activity in response to IL-23 binding to IL-17. Associated with increased activity of STAT3 in response to IL-23 capable of binding to IL-17 and IL-17F promoters. STAT3 overexpression promotes Th17 differentiation, whereas STAT3 deficiency inhibits Th17 differentiation. STAT3 signaling from IL-6, IL-21, IL-23 regulates the expression of lineage specific master transcription factors RORγt22, 63, 66 and RORα67. It has been found that patients with psoriasis with mutations in STAT3 cannot generate a Th17 response.（Martinez et al. 2008）

Biological plausibility:
The biological activity of the combination of cytokines was investigated. The combination of IL-17A and IFN-γ or IL-17A and TNF-α has a synergistic effect on CXCL8 production by keratinocytes. IL-17A and IL-22 exert a synergistic effect in upregulation of β-defensin 2: BD-2 and S100A9 production] IL-1α, IL-17, IL-22, Oncostatin M: OSM, and TNFα binding are associated with increased expression of inflammatory molecules such as soriacin / S100A7 or BD-2, IL-8 in vitro by NHEK Although very potent synergistic, removal of IL-22 from the cytokine mixture reduces CXCL8 and BD-2 expression by 30% and removal of IL-17 reduces it by 70%.
Ex vivo studies on human skin explants showed upregulation of BD-2, S100A7, and CXCL8 expression in response to the same combination of cytokines, and intradermal injection of cytokines into mice resulted in neutrophil infiltration and early epidermis CXCL1, CXCL2, CXCL3, S100A9, and BD-3 expression related to epidermal thickening was increased. (Bernard et aaal. 2012)

Empirical evidence:
Resident memory tissue T cells (TRM cells) confer both resistance and immunity depending on the local microenvironment, and CD8 TRM can be tracked by phenotypic markers CD49a and CD103. Circulating effector T cells infiltrate the site of skin inflammation and turn into long-lived epidermal TRM cells when the skin inflammation is resolved. Epidermal TRM cells are thought to form pathological site-specific disease memory at the site of recurrent psoriasis.(Cheuk et al. 2014)
Single cell suspensions of epidermis and dermis were analyzed by flow cytometry within 30 hours of sampling. In active psoriasis, CD8 T cells increased about 100-fold in the epidermis compared to normal skin, whereas CD4 T cells increased 10-fold in the dermis. In healthy skin, 20-30% of epidermal CD8 T cells co-expressed integrin CD103 and CD49a, which are phenotypic markers of TRM cells. In active psoriasis, approximately half of epidermal CD8 T cells co-expressed these TRM phenotypic markers, a 100-fold increase compared to healthy skin.（Cheuk et al. 2014）

Uncertainties and inconsistencies:
Cytokines cannot be specified for genes associated with abnormalities in psoriatic skin. Many genes that are up-regulated in psoriatic lesions can be attributed to IFN-γ, including IL-17 and IL-22. Cytokines synthesized by Th1 / Th17 cells regulate different gene expression pathways in epidermal keratinocytes and other skin resident cells. The psoriatic transcriptome may result from activation of multiple independent pathways.（Nograles et al. 2008）
After daily topical application of Aldara containing imiquimod (IMQ) to humans, significant skin thickening, redness and scaling were observed 3 days later (doi: 10.1172 / JCI61862DS1). The clinical course of plaque formation on the ear and back skin and histopathology were similar. Aldara treatment resulted in impaired keratinocyte hyperproliferation and epidermal differentiation, as indicated by epidermal thickening and hyperkeratosis. There was a terminal neutrophil accumulation in the stratum corneum reminiscent of a Munro micro-abscess in psoriasis. Extensive leukocyte infiltration was observed in the dermis.(Pantelyushin et al. 2012)

Response-response relationship:
KE2
High levels of Th17 cytokines were observed in psoriatic skin induced by CD4 + T cells. IL-23 p40 subunit or IL-22 significantly prevented the development of skin lesions.
IL-22-induced acantosis and inflammation were reduced in IL-22-deficient mice compared to WT mice. Blocking IL-22 increases IL-1α, IL-1β, IL-6, IL-17, IL-17F, and TNF-α. (K. A. et al. 2013)
AO
Anti-IL-17 antibody administration results in decreased keratinocyte proliferation and differentiation, leukocyte infiltration, and keratinocyte release of inflammatory cytokines. In psoriatic lesioned keratinocytes, changes in mRNA and protein expression of IL-17 regulatory products occurred. Within 2 weeks of antibody administration, the expression of LL37 (cathelicidin), β-defensin 2, S100A7, and S100A8 proteins was markedly decreased in keratinocytes, and the expression reached normal levels after 6 weeks.(Krueger et al. 2012)

Time scale:
Epidermal keratinocyte expression genes that were elevated in psoriatic lesions of patients with psoriasis with stage-type skin eruption: mRNA expression level of keratin6a and 16, s100A7A, S100A12, DEFB4, IL-1F6, CCL20, IL-17C, etc. was rapidly reduced by 700㎎ single intravenous dose of brodalumab and decreased to non-lesional skin level 2 weeks after administration. On the other hand, leukocyte expression genes with increased expression in psoriatic lesion skin: IL-17A, IL-17F, IL-23F, IL-12B, IL-22, IFN-γ and other mRNA expression levels decreased with brodalumab administration. However, at 2 weeks after administration, the level did not decrease to the level of the non-lesional skin. Since the expression of pathophysiology-related genes is reduced prior to the decrease in the expression of leukocyte expression genes is reduced prior to the decrease in the expression of leukocyte expression genes and the decrease in the PASI score, Brodalumab is reduced expression of pathophysiology-related genes by blocking IL-17 signaling in the epidermal keratinocytes of psoriatic lesions It is possible to improve the skin eruption promptly. (Kyowa Hakko Kirin Co., Ltd.)

Taxonomic applicability:
Initiation of plaque formation in the Aldara psoriasis mouse model is dependent on RORγt +, skin infiltrating γδ T cells, and innate lymphocyte cells (ILC). Vγ4 + γδT cells and innate lymphoid cells (ILC) are the dominant and important sources of IL-17A, IL-17F, and IL-22 in the formation of acute psoriatic lesions, rather than Th cells (Pantelyushin et al. 2012).
Amyloid A: SAA, an inflammatory marker, is high in the serum of patients with psoriasis. When C57B6 mice were given SAA protein subcutaneously on the back, epidermal thickening and inflammatory cell wetting were frequent on days 5-7. Skin inflammation was significantly suppressed when IL-12 / IL-23p40 protein, a target molecule of psoriasis biologics, was administered in advance. By SAA administration, a similar reaction to psoriatic eruption was formed in the immunological reaction, and a psoriatic eruption model mouse was established. (J Dermatolog Trest. 2013; 24 (6): 477-80)

References:
- K. E. Nograles, L.C. Zaba, E. Guttman, J. Fuentes-Duculan, M. Suarez-Farinas, I. Cardinale, A. Khatcherian, J. Gonzalez, K. C. Pierson, T. R. White, C. Pensabene, I. Novitskaya, M. A. Lowes, and J. G. Krueger. Th17 cytokines interleukin(IL)-17 and IL-22 modulate distinct inflammatory and kerationocyte-response pathways. Br J Dermatol 2008 Nov.; 159(5): 1092-1102.
- Gustavo J. Martinez, Roza I. Nurieva, Xuexian O. Yang, and Chen Dong. Regulation and Function of Proinflammatory TH17 Cells. Ann N. Y. Acead Sci. 2008 Nov; 1143: 188-211.
- Francois-Xaver Bernard, Franck Morel, Magalie Camus, Nathalie Pedretti, Christine Barrault, Julien Garnier, and Jean-Claude Lecron. Keratinocytes under Fire of Proinflammatory Cytokines: Bone Fide Innate Immune Cells Involved in the Physiopathology of Chronic Atopic Dermatitis and Psoriasis. Journal of Allergy. 2012. Article ID 718725, 10.
- Stanley Cheuk, Maria Wiken, Lennart Blomqvist, Susanne Nylen, Toomas Taqlme, Mona Stahle and Liv Eidsmo. Epidermal Th22 and Tc17 Cells From a Localized Disease Memory in Clinically Healed Psoriasis. J Immunol. 2014 Apr 1; 192(7): 3111-3120. 2014
- Stanislav Pantelyushin, Stefan Haak, Barbara Ingold, Paulina Kulig, Frank L. Hepponer, Alexander A. Navarini, and Burkhand Becher. Roryt innate lymphocytes and yo T cells intiate psoriasiform plaque foemation in mice. J Clin Invest. 2012 Jun 1; 122(6): 2252-2256.
- K.A. Papp, R.G. Langley, B. Sigurgeirsson, M. Abe,D.R. Baker, P. Konno, S. Haemmerle, H.J. Thurston, C. Papavassilis, H.B. Richards. Efficacy and safety of secukinumab in the treatment of moderate-to-severe plaque psoriasis: a randomized, double-blind,placebo-controlled phase II dose-ranging study. Br. J. Dermatol. 2013, 168, 412-421.
- James G Krueger, Scott Fretzin, Mayte Suarez-Farinas, Patrick A Haslett, Krista M Phipps, Gregory S Cameron, Juliet Mccolm, Artemis Katcherian, Inna Cueto, Traci White, Subhashis Banerjee, and Robert W Hoffman. IL-17A is essential for cell activation and inflammatory gene ciorcuits in subjects with psoriasis. Jourmal of Allergy and Clinical Immunology 2012, 130(1): 145-154
- Kyowa Hakko Kirin Co., Ltd. Clinical pharmacology study, internal data
- Tanizaki H, Nakahigashi K, Miyachi Y, and Kabashima K. Comparison of the efficacy of fexofenadine 120 and 240 mg/day on chronic idiopathic urticarial and histamine-induced skin responses in Japanese populations. J Dermatolog Treat. 2013; Dec; 24(6): 477-80.